A compound

[Properties]
* Formula: C30H46O4
* Exact mass: 470.3396
* Mol weight: 470.68

[Reactions]
* this compound + NADP+ <=> 3-Oxoglycyrrhetinate + NADPH + H+ (R04099, EC 1.1.1.230)

[Classification]
* Lipids > PR  Prenol lipids > PR01 Isoprenoids > PR0106 C30 isoprenoids (triterpenes) > PR010615 Oleanane triterpenoids

The compound described above: 3alpha-Hydroxyglycyrrhetinate
KEGG compound C03930

[Cross-references]
* PubChem: 6658
* ChEBI: 16317
* LIPIDMAPS: LMPR0106150011
* NIKKAJI: J462.770I
